Lipopolysaccharide biosynthesis in Psychrobacter cryohalolentis (strain ATCC BAA-1226 / DSM 17306 / VKM B-2378 / K5)

Class: Bacterial outer membrane biogenesis

Member: 3-deoxy-manno-octulosonate cytidylyltransferase, gene kdsB (Pcryo_1064), UniProt Q1QBV8, EC 2.7.7.38
  3-deoxy-alpha-D-manno-oct-2-ulosonate + CTP = CMP-3-deoxy-beta-D-manno-octulosonate + diphosphate [RHEA:23448]
  Location: Cytoplasm
  Function: Activates KDO (a required 8-carbon sugar) for incorporation into bacterial lipopolysaccharide in Gram-negative bacteria.
  Evidence for the pathway: by sequence model
